Organism: Sulfurimonas denitrificans (strain ATCC 33889 / DSM 1251) (Thiomicrospira denitrificans (strain ATCC 33889 / DSM 1251))

Sub-pathway: L-threonine from L-aspartate
Step 4 of 5: Homoserine kinase, gene thrB (Suden_0674), UniProt Q30SS8, EC 2.7.1.39
  L-homoserine + ATP = O-phospho-L-homoserine + ADP + H(+) [RHEA:13985]
  Location: Cytoplasm
  Function: Catalyzes the ATP-dependent phosphorylation of L-homoserine to L-homoserine phosphate.
  Evidence for the pathway: by sequence model

Pathway: L-threonine biosynthesis (amino-acid biosynthesis) in Sulfurimonas denitrificans (strain ATCC 33889 / DSM 1251) (Thiomicrospira denitrificans (strain ATCC 33889 / DSM 1251)).
